Metabolic pathways (part 40 of 40)
KEGG reference pathway map01100

Other orthologs on the map:
- galactosylgalactosylxylosylprotein 3-beta-glucuronosyltransferase 1 (B3GAT1, K00735) [EC 2.4.1.135]
- beta-galactoside alpha-2,6-sialyltransferase (sialyltransferase 2) (ST6GAL2, K00779) [EC 2.4.3.1]
- H+-transporting ATPase (PMA1, PMA2, K01535) [EC 7.1.2.1]
- H+/K+-exchanging ATPase subunit alpha (ATP4A, K01542) [EC 7.2.2.19]
- H+/K+-exchanging ATPase subunit beta (ATP4B, K01543) [EC 7.2.2.19]
- non-gastric H+/K+-exchanging ATPase (ATP12A, K01544) [EC 7.2.2.19]
- F-type H+-transporting ATP synthase subunit e (TIM11, ATP21, K01549)
- heparosan-N-sulfate-glucuronate 5-epimerase (GLCE, K01793) [EC 5.1.3.17]
- steroid Delta-isomerase (ksi, K01822) [EC 5.3.3.1]
- allophycocyanin alpha subunit (apcA, K02092)
- allophycocyanin beta subunit (apcB, K02093)
- phycobilisome core linker protein (apcC, K02094)
- allophycocyanin-B (apcD, K02095)
- phycobilisome core-membrane linker protein (apcE, K02096)
- phycobilisome core component (apcF, K02097)
- V/A-type H+/Na+-transporting ATPase subunit G/H (ATPVG, ahaH, K02107)
- F-type H+-transporting ATPase subunit a (ATPF0A, atpB, K02108)
- F-type H+-transporting ATPase subunit b (ATPF0B, atpF, K02109)
- F-type H+-transporting ATPase subunit c (ATPF0C, atpE, K02110)
- F-type H+/Na+-transporting ATPase subunit alpha (ATPF1A, atpA, K02111) [EC 7.1.2.2, 7.2.2.1]
- F-type H+/Na+-transporting ATPase subunit beta (ATPF1B, atpD, K02112) [EC 7.1.2.2, 7.2.2.1]
- F-type H+-transporting ATPase subunit delta (ATPF1D, atpH, K02113)
- F-type H+-transporting ATPase subunit epsilon (ATPF1E, atpC, K02114)
- F-type H+-transporting ATPase subunit gamma (ATPF1G, atpG, K02115)
- V/A-type H+/Na+-transporting ATPase subunit A (ATPVA, ntpA, K02117) [EC 7.1.2.2, 7.2.2.1]
- V/A-type H+/Na+-transporting ATPase subunit B (ATPVB, ntpB, K02118)
- V/A-type H+/Na+-transporting ATPase subunit C (ATPVC, ntpC, K02119)
- V/A-type H+/Na+-transporting ATPase subunit D (ATPVD, ntpD, K02120)
- V/A-type H+/Na+-transporting ATPase subunit E (ATPVE, ntpE, K02121)
- V/A-type H+/Na+-transporting ATPase subunit F (ATPVF, ntpF, K02122)
- V/A-type H+/Na+-transporting ATPase subunit I (ATPVI, ntpI, K02123)
- V/A-type H+/Na+-transporting ATPase subunit K (ATPVK, ntpK, K02124)
- F-type H+-transporting ATPase subunit 8 (ATPeF08, MTATP8, K02125)
- F-type H+-transporting ATPase subunit a (ATPeF0A, MTATP6, K02126)
- F-type H+-transporting ATPase subunit b (ATPeF0B, ATP5F1, K02127)
- F-type H+-transporting ATPase subunit c (ATPeF0C, ATP5G, K02128)
- F-type H+-transporting ATPase subunit e (ATPeF0E, ATP5I, K02129)
- F-type H+-transporting ATPase subunit f (ATPeF0F, ATP5J2, K02130)
- F-type H+-transporting ATPase subunit 6 (ATPeF0F6, ATP5J, K02131)
- F-type H+-transporting ATPase subunit alpha (ATPeF1A, ATP5A1, K02132)
- F-type H+-transporting ATPase subunit beta (ATPeF1B, ATP5B, K02133) [EC 7.1.2.2]
- F-type H+-transporting ATPase subunit delta (ATPeF1D, ATP5D, K02134)
- F-type H+-transporting ATPase subunit epsilon (ATPeF1E, ATP5E, K02135)
- F-type H+-transporting ATPase subunit gamma (ATPeF1G, ATP5C1, K02136)
- F-type H+-transporting ATPase subunit O (ATPeF0O, ATP5O, K02137)
- F-type H+-transporting ATPase subunit d (ATPeF0D, ATP5H, K02138)
- F-type H+-transporting ATPase subunit f (ATPeFF, ATP17, K02139)
- F-type H+-transporting ATPase subunit g (ATPeFG, ATP5L, K02140)
- F-type H+-transporting ATPase subunit h (ATPeFH, ATP14, K02141)
- F-type H+-transporting ATPase subunit j (ATPeFJ, ATP18, K02142)
- F-type H+-transporting ATPase subunit k (ATPeFK, ATP19, K02143)
- V-type H+-transporting ATPase subunit H (ATPeV1H, K02144)
- V-type H+-transporting ATPase subunit A (ATPeV1A, ATP6A, K02145) [EC 7.1.2.2]
- V-type H+-transporting ATPase subunit d (ATPeV0D, ATP6D, K02146)
- V-type H+-transporting ATPase subunit B (ATPeV1B, ATP6B, K02147)
- V-type H+-transporting ATPase subunit C (ATPeV1C, ATP6C, K02148)
- V-type H+-transporting ATPase subunit D (ATPeV1D, ATP6M, K02149)
- V-type H+-transporting ATPase subunit E (ATPeV1E, ATP6E, K02150)
- V-type H+-transporting ATPase subunit F (ATPeV1F, ATP6S14, K02151)
- V-type H+-transporting ATPase subunit G (ATPeV1G, ATP6G, K02152)
- V-type H+-transporting ATPase subunit e (ATPeV0E, ATP6H, K02153)
- V-type H+-transporting ATPase subunit a (ATPeV0A, ATP6N, K02154)
- V-type H+-transporting ATPase 16kDa proteolipid subunit (ATPeV0C, ATP6L, K02155)
- cytochrome c oxidase subunit 1 (COX1, K02256) [EC 7.1.1.9]
- cytochrome c oxidase assembly protein subunit 11 (COX11, ctaG, K02258)
- cytochrome c oxidase assembly protein subunit 17 (COX17, K02260)
- cytochrome c oxidase subunit 2 (COX2, K02261)
- cytochrome c oxidase subunit 3 (COX3, K02262)
- cytochrome c oxidase subunit 4 (COX4, K02263)
- cytochrome c oxidase subunit 5a (COX5A, K02264)
- cytochrome c oxidase subunit 5b (COX5B, K02265)
- cytochrome c oxidase subunit 6a (COX6A, K02266)
- cytochrome c oxidase subunit 6b (COX6B, K02267)
- cytochrome c oxidase subunit 6c (COX6C, K02268)
- cytochrome c oxidase subunit 7 (COX7, K02269)
- cytochrome c oxidase subunit 7a (COX7A, K02270)
- cytochrome c oxidase subunit 7b (COX7B, K02271)
- cytochrome c oxidase subunit 7c (COX7C, K02272)
- cytochrome c oxidase subunit 8 (COX8, K02273)
- cytochrome c oxidase subunit I (coxA, ctaD, K02274) [EC 7.1.1.9]
- cytochrome c oxidase subunit II (coxB, ctaC, K02275) [EC 7.1.1.9]
- cytochrome c oxidase subunit III (coxC, ctaE, K02276) [EC 7.1.1.9]
- cytochrome c oxidase subunit IV (coxD, ctaF, K02277) [EC 7.1.1.9]
- phycocyanin alpha chain (cpcA, K02284)
- phycocyanin beta chain (cpcB, K02285)
- phycocyanin-associated rod linker protein (cpcC, K02286)
- phycocyanin-associated, rod (cpcD, K02287)
- phycocyanobilin lyase subunit alpha (cpcE, K02288) [EC 4.4.1.32]
- phycocyanobilin lyase subunit beta (cpcF, K02289) [EC 4.4.1.32]
- phycobilisome rod-core linker protein (cpcG, K02290)
- cytochrome o ubiquinol oxidase subunit III (cyoC, K02299)
- cytochrome o ubiquinol oxidase subunit IV (cyoD, K02300)
- L-fucose mutarotase (fucU, FUOM, K02431) [EC 5.1.3.29]
- penicillin-binding protein 2 prime (mecA, K02545) [EC 3.4.16.4]
- glucosamine-6-phosphate deaminase (nagB, GNPDA, K02564) [EC 3.5.99.6]
- heparan sulfate N-deacetylase/N-sulfotransferase NDST1 (NDST1, K02576) [EC 3.5.1.-, 2.8.2.8]
- heparan sulfate N-deacetylase/N-sulfotransferase NDST2 (NDST2, K02577) [EC 3.5.1.-, 2.8.2.8]
- heparan sulfate N-deacetylase/N-sulfotransferase NDST3 (NDST3, K02578) [EC 3.5.1.-, 2.8.2.8]
- heparan sulfate N-deacetylase/N-sulfotransferase NDST4 (NDST4, K02579) [EC 3.5.1.-, 2.8.2.8]
- phycoerythrocyanin alpha chain (pecA, K02628)
- phycoerythrocyanin beta chain (pecB, K02629)
- phycoerythrocyanin-associated rod linker protein (pecC, K02630)
- phycoerythrocyanin alpha-cysteine-84 phycoviolobilin lyase/isomerase subunit PecE (pecE, K02631) [EC 4.4.1.31]
- phycoerythrocyanin alpha-cysteine-84 phycoviolobilin lyase/isomerase subunit PecF (pecF, K02632) [EC 4.4.1.31]
- apocytochrome f (petA, K02634)
- cytochrome b6 (petB, K02635)
- cytochrome b6-f complex subunit 4 (petD, K02637)
- plastocyanin (petE, K02638)
- ferredoxin (petF, K02639)
- cytochrome b6-f complex subunit 5 (petG, K02640)
- ferredoxin--NADP+ reductase (petH, K02641) [EC 1.18.1.2]
- cytochrome b6-f complex subunit 6 (petL, K02642)
- cytochrome b6-f complex subunit 7 (petM, K02643)
- photosystem I subunit II (psaD, K02692)
- photosystem I subunit IV (psaE, K02693)
- photosystem I subunit III (psaF, K02694)
- photosystem I subunit VI (psaH, K02695)
- photosystem I subunit VIII (psaI, K02696)
- photosystem I subunit IX (psaJ, K02697)
- photosystem I subunit X (psaK, K02698)
- photosystem I subunit XI (psaL, K02699)
- photosystem I subunit XII (psaM, K02700)
- photosystem I subunit PsaN (psaN, K02701)
- photosystem I 4.8kDa protein (psaX, K02702)
- photosystem II CP47 chlorophyll apoprotein (psbB, K02704)
- photosystem II CP43 chlorophyll apoprotein (psbC, K02705)
- photosystem II cytochrome b559 subunit alpha (psbE, K02707)
- photosystem II cytochrome b559 subunit beta (psbF, K02708)
- photosystem II PsbH protein (psbH, K02709)
- photosystem II PsbI protein (psbI, K02710)
- photosystem II PsbJ protein (psbJ, K02711)
- photosystem II PsbK protein (psbK, K02712)
- photosystem II PsbL protein (psbL, K02713)
- photosystem II PsbM protein (psbM, K02714)
- photosystem II oxygen-evolving enhancer protein 1 (psbO, K02716)
- photosystem II oxygen-evolving enhancer protein 2 (psbP, K02717)
- photosystem II PsbT protein (psbT, K02718)
- photosystem II PsbU protein (psbU, K02719)
- photosystem II cytochrome c550 (psbV, K02720)
- photosystem II PsbW protein (psbW, K02721)
- photosystem II PsbX protein (psbX, K02722)
- photosystem II PsbY protein (psbY, K02723)
- photosystem II PsbZ protein (psbZ, K02724)
- UDP-D-galactose:(glucosyl)LPS alpha-1,6-D-galactosyltransferase (waaB, rfaB, K02840) [EC 2.4.1.-]
- lipopolysaccharide heptosyltransferase I (waaC, rfaC, K02841) [EC 2.4.99.23]
- lipopolysaccharide heptosyltransferase II (waaF, rfaF, K02843) [EC 2.4.99.24]
- UDP-glucose:(heptosyl)LPS alpha-1,3-glucosyltransferase (waaG, rfaG, K02844) [EC 2.4.1.-]
- O-antigen ligase (waaL, rfaL, K02847) [EC 2.4.99.26]
- lipopolysaccharide core heptose(I) kinase (waaP, rfaP, K02848) [EC 2.7.1.235]
- lipopolysaccharide heptosyltransferase III (waaQ, rfaQ, K02849) [EC 2.4.99.25]
- heptose II phosphotransferase (waaY, rfaY, K02850) [EC 2.7.1.-]
- UDP-glucose:(glucosyl)LPS alpha-1,3-glucosyltransferase (waaO, rfaI, K03275) [EC 2.4.1.-]
- UDP-glucose/galactose:(glucosyl)LPS alpha-1,2-glucosyl/galactosyltransferase (waaR, waaT, K03276) [EC 2.4.1.-]
- heptosyltransferase IV (waaU, rfaK, K03277) [EC 2.4.-.-]
- UDP-D-galactose:(glucosyl)LPS alpha-1,3-D-galactosyltransferase (waaI, rfaI, K03278) [EC 2.4.1.44]
- UDP-glucose:(galactosyl)LPS alpha-1,2-glucosyltransferase (waaJ, rfaJ, K03279) [EC 2.4.1.58]
- UDP-N-acetylglucosamine:(glucosyl)LPS alpha-1,2-N-acetylglucosaminyltransferase (waaK, rfaK, K03280) [EC 2.4.1.56]
- MFS transporter, PAT family, solute carrier family 33 (acetyl-CoA transportor), member 1 (SLC33A1, ACATN, K03372) [EC 2.3.1.-]
- methyl-coenzyme M reductase subunit C (mcrC, K03421)
- methyl-coenzyme M reductase subunit D (mcrD, K03422)
- trimethylamine-N-oxide reductase (cytochrome c), cytochrome c-type subunit TorC (torC, K03532)
- TorA specific chaperone (torD, K03533)
- photosystem II 10kDa protein (psbR, K03541)
- photosystem II 22kDa protein (psbS, K03542)
- cell division protein FtsI (penicillin-binding protein 3) (ftsI, K03587) [EC 3.4.16.4]
- V-type H+-transporting ATPase 21kDa proteolipid subunit (ATPeV0B, ATP6F, K03661)
- V-type H+-transporting ATPase S1 subunit (ATPeVS1, ATP6S1, K03662)
- cytochrome b6-f complex subunit 8 (petN, K03689)
- penicillin-binding protein 1B (pbp1b, K03693)
- N-acetyllactosaminide alpha-2,3-sialyltransferase (sialyltransferase 10) (ST3GAL6, K03792) [EC 2.4.3.6]
- peptidoglycan glycosyltransferase (mtgA, K03814) [EC 2.4.99.28]
- vanillate monooxygenase (vanA, K03862) [EC 1.14.13.82]
- vanillate monooxygenase ferredoxin subunit (vanB, K03863)
- NADH:quinone reductase (non-electrogenic) (ndh, K03885) [EC 1.6.5.9]
- quinol---cytochrome c reductase iron-sulfur subunit, bacillus type (qcrA, K03886) [EC 7.1.1.8]
- quinol---cytochrome c reductase cytochrome b subunit, bacillus type (qcrB, K03887) [EC 7.1.1.8]
- quinol---cytochrome c reductase cytochrome c subunit, bacillus type (qcrC, K03888) [EC 7.1.1.8]
- quinol---cytochrome-c reductase cytochrome c subunit (qcrC, K03889) [EC 7.1.1.8]
- quinol---cytochrome c reductase iron-sulfur subunit (qcrA, K03890) [EC 7.1.1.8]
- quinol---cytochrome-c reductase cytochrome b subunit (qcrB, K03891) [EC 7.1.1.8]
- NADH dehydrogenase (ubiquinone) Fe-S protein 4 (NDUFS4, K03937)
- NADH dehydrogenase (ubiquinone) Fe-S protein 5 (NDUFS5, K03938)
- NADH dehydrogenase (ubiquinone) Fe-S protein 6 (NDUFS6, K03939)
- NADH dehydrogenase (ubiquinone) flavoprotein 3 (NDUFV3, K03944)
- NADH dehydrogenase (ubiquinone) 1 alpha subcomplex subunit 1 (NDUFA1, K03945)
- NADH dehydrogenase (ubiquinone) 1 alpha subcomplex subunit 2 (NDUFA2, K03946)
- NADH dehydrogenase (ubiquinone) 1 alpha subcomplex subunit 3 (NDUFA3, K03947)
- NADH dehydrogenase (ubiquinone) 1 alpha subcomplex subunit 4 (NDUFA4, K03948)
- NADH dehydrogenase (ubiquinone) 1 alpha subcomplex subunit 5 (NDUFA5, K03949)
- NADH dehydrogenase (ubiquinone) 1 alpha subcomplex subunit 6 (NDUFA6, K03950)
- NADH dehydrogenase (ubiquinone) 1 alpha subcomplex subunit 7 (NDUFA7, K03951)
- NADH dehydrogenase (ubiquinone) 1 alpha subcomplex subunit 8 (NDUFA8, K03952)
- NADH dehydrogenase (ubiquinone) 1 alpha subcomplex subunit 9 (NDUFA9, K03953)
- NADH dehydrogenase (ubiquinone) 1 alpha subcomplex subunit 10 (NDUFA10, K03954)
- NADH dehydrogenase (ubiquinone) 1 alpha/beta subcomplex 1, acyl-carrier protein (NDUFAB1, K03955)
- NADH dehydrogenase (ubiquinone) 1 alpha subcomplex subunit 11 (NDUFA11, K03956)
- NADH dehydrogenase (ubiquinone) 1 beta subcomplex subunit 1 (NDUFB1, K03957)
- NADH dehydrogenase (ubiquinone) 1 beta subcomplex subunit 2 (NDUFB2, K03958)
- NADH dehydrogenase (ubiquinone) 1 beta subcomplex subunit 3 (NDUFB3, K03959)
- NADH dehydrogenase (ubiquinone) 1 beta subcomplex subunit 4 (NDUFB4, K03960)
- NADH dehydrogenase (ubiquinone) 1 beta subcomplex subunit 5 (NDUFB5, K03961)
- NADH dehydrogenase (ubiquinone) 1 beta subcomplex subunit 6 (NDUFB6, K03962)
- NADH dehydrogenase (ubiquinone) 1 beta subcomplex subunit 7 (NDUFB7, K03963)
- NADH dehydrogenase (ubiquinone) 1 beta subcomplex subunit 8 (NDUFB8, K03964)
- NADH dehydrogenase (ubiquinone) 1 beta subcomplex subunit 9 (NDUFB9, K03965)
- NADH dehydrogenase (ubiquinone) 1 beta subcomplex subunit 10 (NDUFB10, K03966)
- NADH dehydrogenase (ubiquinone) 1 subunit C1 (NDUFC1, K03967)
- NADH dehydrogenase (ubiquinone) 1 subunit C2 (NDUFC2, K03968)
- monofunctional glycosyltransferase (sgtB, K04478) [EC 2.4.99.28]
- GPI-anchor transamidase subunit GAA1 (GAA1, K05289)
- GPI-anchor transamidase subunit K (PIGK, K05290)
- GPI-anchor transamidase subunit S (PIGS, K05291)
- GPI-anchor transamidase subunit T (PIGT, K05292)
- GPI-anchor transamidase subunit U (PIGU, K05293)
- penicillin-binding protein A (pbpA, K05364)
- penicillin-binding protein 1B (mrcB, K05365) [EC 2.4.99.28, 3.4.16.4]
- penicillin-binding protein 1A (mrcA, K05366) [EC 2.4.99.28, 3.4.16.4]
- penicillin-binding protein 1C (pbpC, K05367) [EC 2.4.99.28]
- phycoerythrin alpha chain (cpeA, mpeA, K05376)
- phycoerythrin beta chain (cpeB, mpeB, K05377)
- phycoerythrin-associated linker protein (cpeC, mpeC, K05378)
- phycoerythrin-associated linker protein (cpeD, mpeD, K05379)
- phycoerythrin-associated linker protein (cpeE, K05380)
- phycoerythrin-associated linker protein (cpeR, K05381)
- phycoerythrin-associated linker protein (cpeS, K05382)
- CpeT protein (cpeT, K05383)
- bilin biosynthesis protein (cpeU, mpeU, K05384)
- bilin biosynthesis protein (cpeY, K05385)
- bilin biosynthesis protein (cpeZ, K05386)
- penicillin-binding protein 2 (mrdA, K05515) [EC 3.4.16.4]
- mannan polymerase complexes MNN9 subunit (MNN9, K05529) [EC 2.4.1.232]
- mannan polymerase I complex VAN1 subunit (VAN1, K05530) [EC 2.4.1.-]
- mannan polymerase II complex MNN10 subunit (MNN10, K05531) [EC 2.4.1.-]
- mannan polymerase II complex MNN11 subunit (MNN11, K05532) [EC 2.4.1.-]
- mannan polymerase II complex ANP1 subunit (ANP1, K05533) [EC 2.4.1.-]
- mannan polymerase II complex HOC1 subunit (HOC1, K05534) [EC 2.4.1.-]
- alpha 1,2-mannosyltransferase (MNN2, K05535) [EC 2.4.1.-]
- alpha 1,2-mannosyltransferase (MNN5, K05536) [EC 2.4.1.-]
- mannosylphosphate transferase (KTR6, K05537) [EC 2.7.8.-]
- alpha 1,3-mannosyltransferase (MNN1, K05538) [EC 2.4.1.-]
- serine-type D-Ala-D-Ala carboxypeptidase (penicillin-binding protein 5/6) (dacC, dacA, K07258) [EC 3.4.16.4]
- serine-type D-Ala-D-Ala carboxypeptidase/endopeptidase (penicillin-binding protein 4) (dacB, K07259) [EC 3.4.16.4, 3.4.21.-]
- zinc D-Ala-D-Ala carboxypeptidase (vanY, K07260) [EC 3.4.17.14]
- trimethylamine-N-oxide reductase (cytochrome c), cytochrome c-type subunit TorY (torY, K07821)
- stage V sporulation protein D (sporulation-specific penicillin-binding protein) (spoVD, K08384)
- penicillin-binding protein 2B (pbpB, K08724)
- cytochrome c (CYC, K08738)
- photosystem II oxygen-evolving enhancer protein 3 (psbQ, K08901)
- photosystem II Psb27 protein (psb27, K08902)
- photosystem II 13kDa protein (psb28, K08903)
- photosystem II Psb28-2 protein (psb28-2, K08904)
- photosystem I subunit V (psaG, K08905)
- cytochrome c6 (petJ, K08906)
- light-harvesting complex I chlorophyll a/b binding protein 1 (LHCA1, K08907)
- light-harvesting complex I chlorophyll a/b binding protein 2 (LHCA2, K08908)
- light-harvesting complex I chlorophyll a/b binding protein 3 (LHCA3, K08909)
- light-harvesting complex I chlorophyll a/b binding protein 4 (LHCA4, K08910)
- light-harvesting complex I chlorophyll a/b binding protein 5 (LHCA5, K08911)
- light-harvesting complex II chlorophyll a/b binding protein 1 (LHCB1, K08912)
- light-harvesting complex II chlorophyll a/b binding protein 2 (LHCB2, K08913)
- light-harvesting complex II chlorophyll a/b binding protein 3 (LHCB3, K08914)
- light-harvesting complex II chlorophyll a/b binding protein 4 (LHCB4, K08915)
- light-harvesting complex II chlorophyll a/b binding protein 5 (LHCB5, K08916)
- light-harvesting complex II chlorophyll a/b binding protein 6 (LHCB6, K08917)
- beta-1,4-N-acetylgalactosaminyltransferase 3 (B4GALNT3, K09656) [EC 2.4.1.244]
- beta-1,4-N-acetylgalactosaminyltransferase 4 (B4GALNT4, K09657) [EC 2.4.1.244]
- carbohydrate 4-sulfotransferase 8 (CHST8, K09672) [EC 2.8.2.-]
- carbohydrate 4-sulfotransferase 9 (CHST9, K09673) [EC 2.8.2.-]
- carbohydrate 3-sulfotransferase 10 (CHST10, K09674) [EC 2.8.2.-]
- galactosylgalactosylxylosylprotein 3-beta-glucuronosyltransferase 2 (B3GAT2, K10157) [EC 2.4.1.135]
- acyl-CoA (8-3)-desaturase (Delta-5 desaturase) (FADS1, K10224) [EC 1.14.19.44]
- omega-6 fatty acid desaturase / acyl-lipid omega-6 desaturase (Delta-12 desaturase) (FAD2, K10256) [EC 1.14.19.6, 1.14.19.22]
- NADH dehydrogenase (ubiquinone) 1 beta subcomplex subunit 11 (NDUFB11, K11351)
- NADH dehydrogenase (ubiquinone) 1 alpha subcomplex subunit 12 (NDUFA12, K11352)
- NADH dehydrogenase (ubiquinone) 1 alpha subcomplex subunit 13 (NDUFA13, K11353)
- monofunctional glycosyltransferase (sgtA, K12551) [EC 2.4.99.28]
- penicillin-binding protein 1 (pbpA, K12552) [EC 3.4.-.-]
- penicillin-binding protein 3 (pbp3, K12553) [EC 3.4.-.-]
- penicillin-binding protein 2A (pbp2A, K12555) [EC 2.4.99.28, 3.4.16.4]
- penicillin-binding protein 2X (pbp2X, K12556)
- galactan 5-O-arabinofuranosyltransferase (aftA, K13686) [EC 2.4.2.46]
- arabinofuranosyltransferase (aftB, K13687) [EC 2.4.2.-]
- dihydrolipoamide dehydrogenase-binding protein of pyruvate dehydrogenase complex (PDHX, K13997)
- light-harvesting complex II chlorophyll a/b binding protein 7 (LHCB7, K14172)
- photosystem I subunit PsaO (psaO, K14332)
- mannosyltransferase (K14340) [EC 2.4.1.-]
- alpha-1,4-fucosyltransferase (FUT13, FucTC, K14412) [EC 2.4.1.65]
- beta-1,3-galactosyltransferase (GALT1, K14413) [EC 2.4.1.-]
- cytochrome P450 family 307 subfamily A (SPO, SPOK, K14939)
- vanillate/3-O-methylgallate O-demethylase (ligM, K15066) [EC 2.1.1.341]
- cytochrome c oxidase subunit I+III (coxAC, K15408) [EC 7.1.1.9]
- betanidin 6-O-glucosyltransferase (K15775) [EC 2.4.1.-]
- regulatory peptide CiaX (ciaX, K15860)
- cytochrome c oxidase cbb3-type subunit I/II (ccoNO, K15862) [EC 7.1.1.9]
- prenylcysteine alpha-carboxyl methylesterase (PCME, K15889) [EC 3.1.1.-]
- sulfoquinovosidase (yihQ, K15922) [EC 3.2.1.199]
- mxaJ protein (mxaJ, K16254)
- cytochrome c-L (mxaG, K16255)
- mxaA protein (mxaA, K16256)
- mxaC protein (mxaC, K16257)
- mxaK protein (mxaK, K16258)
- mxaL protein (mxaL, K16259)
- mxaD protein (mxaD, K16260)
- 2-heptyl-4(1H)-quinolone synthase subunit PqsB (pqsB, K18001) [EC 2.3.1.230]
- 2-heptyl-4(1H)-quinolone synthase subunit PqsC (pqsC, K18002) [EC 2.3.1.230]
- anthraniloyl-CoA anthraniloyltransferase (pqsD, K18003) [EC 2.3.1.262]
- penicillin-binding protein (pbp5, pbp4, K18149)
- 2-oxoglutarate-dependent dioxygenase (thnQ, cmmQ, K18562) [EC 1.14.20.-]
- 3-hydroxypropionyl-CoA synthetase (ADP-forming) (K18594) [EC 6.2.1.-]
- penicillin-binding protein 4 (pbpD, K18770) [EC 2.4.99.28, 3.4.16.4]
- zinc D-Ala-D-Ala dipeptidase/carboxypeptidase (vanXY, K18866) [EC 3.4.13.22, 3.4.17.14]
- 6-phosphofructo-2-kinase / fructose-2,6-biphosphatase 1 (PFKFB1, K19028) [EC 2.7.1.105, 3.1.3.46]
- 6-phosphofructo-2-kinase / fructose-2,6-biphosphatase 2 (PFKFB2, K19029) [EC 2.7.1.105, 3.1.3.46]
- 6-phosphofructo-2-kinase / fructose-2,6-biphosphatase 4 (PFKFB4, K19030) [EC 2.7.1.105, 3.1.3.46]
- isopenicillin-N N-acyltransferase like protein (IAL, K19200)
- enduracididine beta-hydroxylase (mppO, K20157) [EC 1.14.11.40]
- 2-aminobenzoylacetyl-CoA thioesterase (pqsE, K20257) [EC 3.1.2.32]
- R-phycocyanin alpha-cysteine-84 phycourobilin lyase/isomerase (rpcG, K20713) [EC 4.4.1.33]
- enediyne biosynthesis protein E2 (sgcE2, ncsE2, K21160)
- enediyne biosynthesis protein E3 (sgcE3, ncsE3, K21161)
- enediyne biosynthesis protein E4 (sgcE4, ncsE4, K21162)
- enediyne biosynthesis protein E5 (sgcE5, ncsE5, K21163)
- enediyne biosynthesis protein E7 (sgcE7, ncsE7, K21164)
- enediyne biosynthesis protein E8 (sgcE8, ncsE8, K21165)
- enediyne biosynthesis protein E9 (sgcE9, ncsE9, K21166)
- enediyne biosynthesis protein E11 (sgcE11, ncsE11, K21167)
- enediyne biosynthesis protein CalE1 (calE1, K21168)
- enediyne biosynthesis protein CalE2 (calE2, K21169)
- enediyne biosynthesis protein CalE3 (calE3, K21170)
- enediyne biosynthesis protein CalE4 (calE4, K21171)
- enediyne biosynthesis protein CalE5 (calE5, K21172)
- methionine gamma-lyase (calE6, K21173)
- enediyne biosynthesis protein CalE9 (calE9, K21174)
- iterative type I polyketide synthase KedU38 (kedU38, K21221)
- flavin reductase (NADH) (ctcQ, K21297) [EC 1.5.1.36]
- phosphatidylinositol-3-phosphatase (sapM, K21302) [EC 3.1.3.64]
- penicillin-binding protein 2D (pbpG, K21464) [EC 2.4.99.28, 3.4.16.4]
- penicillin-binding protein A (pbpA, K21465)
- penicillin-binding protein H (pbpH, K21466)
- serine-type D-Ala-D-Ala carboxypeptidase (pbp4b, K21469) [EC 3.4.16.4]
- pyruvate dehydrogenase (NADP+) (PNO, K21682) [EC 1.2.1.51]
- phosphoethanolamine/phosphocholine phosphatase (pchP, K21830) [EC 3.1.3.75]
- tyrosine decarboxylase (TDC-1, K22329) [EC 4.1.1.25]
- tyrosine decarboxylase (tyrDC, K22330) [EC 4.1.1.25]
- trehalose 6-phosphate synthase complex regulatory subunit (TSL1, TPS3, K22337)
- cytochrome bd-II ubiquinol oxidase subunit AppX (appX, K22501) [EC 7.1.1.7]
- cis-2,3-dihydrobiphenyl-2,3-diol/cis-2,3-dihydrodiol-DDE dehydrogenase (bphB, K22676) [EC 1.3.1.-]
- 2,6-dioxo-6-phenylhexa-3-enoate/TCOA hydrolase (bphD, K22677) [EC 3.7.1.-]
- NADPH-dependent stearoyl-CoA 9-desaturase (desA3, K22769) [EC 1.14.19.-]
- stearoyl-CoA 9-desaturase NADPH oxidoreductase (K22770)
- glucose 1-dehydrogenase (gdh, K22969) [EC 1.1.1.47]
- bifunctional Delta-12/omega-3 fatty acid desaturase (K22993) [EC 1.14.19.6, 1.14.19.-]
- omega-3 fatty acid desaturase (Delta-15 desaturase) (FAD3, K23006) [EC 1.14.19.-]
- cytochrome aa3-type oxidase subunit SoxD (soxD, K24007)
- cytochrome aa3-type oxidase subunit III (soxC, K24008)
- cytochrome aa3-type oxidase subunit I (soxB, K24009) [EC 7.1.1.4]
- cytochrome aa3-type oxidase subunit II (soxA, K24010) [EC 7.1.1.4]
- cytochrome aa3-type oxidase subunit I/III (soxM, K24011) [EC 7.1.1.4]
- aryl carrier protein AsbD (asbD, K24111)
- 2-(all-trans-polyprenyl)phenol 6-hydroxylase (prephenate) accessory factor UbiT (ubiT, K24843)
- methylenetetrahydrofolate reductase (NADH) small subunit (metV, K25007)
- ion-translocating oxidoreductase complex subunit C (rnfC2, K25008) [EC 7.-.-.-]
- membrane-bound O-acyltransferase GUP1_2 (GUP1_2, K25162)
- methoxylated aromatic compound---corrinoid protein Co-methyltransferase (mtvB, mtoB, K25916) [EC 2.1.1.382]
- sulfoquinovose monooxygenase (smoC, squD, K26058) [EC 1.14.14.181]
- cytochrome c oxidase subunit IV (ctaF, K27109) [EC 7.1.1.9]
- cell wall biosynthesis protein (lcp1, lcpA, K27775)
- beta-colubrine 11-hydroxylase (K27788) [EC 1.14.14.190]
- protein CWH43 (CWH43, K27881)
- ornithine cyclodeaminase (K28013) [EC 4.3.1.12]
- ceramide reductase (cerR, K28561) [EC 1.-.-.-]
- sulfoquinovose mutarotase (K28636) [EC 5.1.3.43]
- hydroxy-1-aminopropane acyltransferase (rhbD, K28694) [EC 2.3.1.-]
- N1-citryl-N4-acetyl-N4-hydroxy-1-aminopropane synthase (rhbC, K28695) [EC 6.3.2.-]
- hydroxyputrescine acyltransferase (pubB, K28697) [EC 2.3.1.-]
- N-citrylornithine/rhizoferrin synthase (fslA, figA, K28702) [EC 6.3.2.-]
- N-citrylornithine decarboxylase (fslC, figC, K28703) [EC 4.1.1.-]
- O-citrylserine synthase (acsD, pvsD, K28704) [EC 6.3.2.-]
- putative citryl serine decarboxylase (acsE, pvsE, K28705) [EC 4.1.1.-]
- vibrioferrin synthase (pvsB, K28707) [EC 6.3.2.-]
- hydroxyputrescine acyltransferase (alcB, K28708) [EC 2.3.1.-]
- D-galactose / L-arabinose 1-dehydrogenase (NADP) (K28892) [EC 1.1.1.376]
- hercynine sulfurtransferase (eanB, K28982) [EC 2.8.1.-]
- copalyl diphosphate synthase (CPS, K28987) [EC 5.5.1.12]
- mannose isomerase (K29027) [EC 5.3.1.7]
- L-fucose mutarotase (K29028) [EC 5.1.3.29]
- oxaloacetate tautomerase (FAHD2, ycgM, K29029) [EC 5.3.2.2]
- benzylsuccinate synthase beta subunit (bssB, K29040) [EC 4.1.99.11]
- benzylsuccinate synthase gamma subunit (bssC, K29041) [EC 4.1.99.11]
- 1,2-diacylglycerol 3-galactosyl/glucosyltransferase (K29114) [EC 2.4.1.-]
- L-lactate dehydrogenase (quinone) (lldD, lctD, K29125) [EC 1.1.5.15]
- L-cysteinolate dehydrogenase (claB, hpsN, K29130) [EC 1.1.1.446]
- 4-nitrophenol 2-monooxygenase, reductase component (nphA2, K29136) [EC 1.5.1.36]
- FMN reductase (NADH) (fred, K29157) [EC 1.5.1.42]
- acetylserotonin O-methyltransferase (MTS1, K29202) [EC 2.1.1.4]
- tyramine/mescaline N-methyltransferase (NMT, K29213) [EC 2.1.1.27, 2.1.1.-]
- tyramine/3-methoxytyramine hydroxylase (CYP76AD131, K29214) [EC 1.14.-.-]
- dopamine/3-methoxy-4,5-dihydroxyphenethylamine O-methyltransferase (OMT2_6, K29215) [EC 2.1.1.-]
- 3,5-dimethoxy-4-hydroxyphenethylamine/3-methoxy-4,5-dihydroxyphenethylamine 4-O-methyltransferase (OMT10, K29216) [EC 2.1.1.-]
- cysteinolate racemase (claA, cuyC, K29282) [EC 5.1.1.27]
- cysteate racemase (cuyB, K29289) [EC 5.1.1.26]

Other compounds on the map:
- Manganese (C00034)
- DNA (C00039)
- RNA (C00046)
- Lipopolysaccharide (C00338)
- Zeatin (C00371)
- 4-Aminobenzoate (C00568)
- Arabinogalactan (C00569)
- Chondroitin 4-sulfate (C00634)
- Long-chain fatty acid (C00638)
- Methanofuran (C00862)
- Dihomo-gamma-linolenate (C03242)
- Apo-[acyl-carrier protein] (C03688)
- 2-Hydroxyethylenedicarboxylate (C03981)
- Crosslinked peptidoglycan (C05896)
- N-Formylderivatives (C06049)
- Mescaline (C06546)
- Vancomycin (C06689)
- Lindane (C07075)
- N-Methylmescaline (C08310)
- (-)-Jasmonic acid (C08491)
- Gomphrenin-I (C08544)
- Dihydroanhydropodorhizol (C10557)
- C-1027 Chromophore (C11438)
- Chloroeremomycin (C12014)
- Neocarzinostatin chromophore (C12049)
- Anhalamine (C12231)
- 8(S)-HETE (C14776)
- 12(R)-HETE (C14822)
- 9(S)-HPODE (C14827)
- cis-Zeatin (C15545)
- (6Z,9Z,12Z,15Z)-Octadecatetraenoyl-CoA (C16163)
- 14alpha-Hydroxy-5beta-cholest-7-ene-3,6-dione (C16509)
- all-trans-4-Oxoretinoic acid (C16678)
- AGP (C17481)
- alpha-L-Fucopyranose (C20835)
- Dihydromonacolin L acid (C20851)
- Maduropeptin chromophore (C21292)
- Kedarcidin chromophore (C21301)
- (2-Aminobenzoyl)acetyl-CoA (C21452)
- (2-Aminobenzoyl)acetate (C21453)
- S-Anthraniloyl-L-cysteinyl-protein (C21488)
- S-Octanoyl-L-cysteinyl-protein (C21489)
- 1-(2-Aminophenyl)decane-1,3-dione (C21490)
- (10Z,13Z,16Z,19Z,22Z,25Z)-Octacosahexaenoyl-CoA (C21959)
- (10Z,13Z,16Z,19Z,22Z)-Octacosapentaenoyl-CoA (C21967)
- N-Hydroxyputrescine (C22888)
- Putrebactin (C22913)
- C22968 (C22968)
- 10-Deacetyl-1-deoxybaccatin III (C23034)
- O-Citrylserine (C23083)
- Diaminobutyryl-citryl-ethanolamine (C23085)
- alpha-Ketoglutaryl-diaminobutyryl-citryl-ethanolamine (C23086)
- Diaminobutyryl-citryl-ethanolamino-alpha-ketoglutarate (C23087)
- Achromobactin (C23088)
- Vibrioferrin (C23089)
- N4-Hydroxy-1-aminopropane (C23095)
- Rhizobactin 1021 (C23099)
- Rhizoferrin (C23102)
- N-Citryputrescine (C23103)
- N-Citrylornithine (C23104)
- L-Cysteinolate (C23155)
- D-Cysteinolate (C23172)
- 3-Methoxy-4,5-dihydroxyphenethylamine (C23186)
- 3,5-Dimethoxy-4-hydroxyphenethylamine (C23187)
- 3,4-Dimethoxy-5-hydroxyphenethylamine (C23188)
- (GalNAc)2 (Ser/Thr)1 (G00030)
- (GalNAc)2 (Ser/Thr)1 (G00033)
- (Gal)1 (GalNAc)1 (Ser/Thr)1 (G00034)
- GM2alpha (G00130)
- GM1alpha (G00131)
- GD1beta (G00132)
- (GlcN)1 (Ino(acyl)-P)1 (Man)4 (EtN)3 (P)3 (protein)1 (G00142)
- 9-O-Acetylated GD3 (G00169)
- 9-O-Acetylated GT3 (G00170)
- (GlcNAc)2 (LFuc)1 (Man)3 (Xyl)1 (Asn)1 (G10665)
- (Gal)2 (GlcNAc)4 (LFuc)1 (Man)3 (Neu5Ac)2 (Asn)1 (G10716)
- (GlcNAc)2 (Man)10 (Asn)1 (G10841)
- (GalNAc)2 (GlcNAc)4 (LFuc)1 (Man)3 (Asn)1 (G11000)
- (GlcNAc)2 (Man)13 (Asn)1 (G11040)
- (Gal)2 (GlcNAc)4 (LFuc)3 (Man)3 (Xyl)1 (Asn)1 (G12617)
- (GlcNAc)2 (Man)15 (Asn)1 (G12625)
- (GlcNAc)2 (Man)15 (Asn)1 (G12626)
- (GlcNAc)2 (Man)19 (Asn)1 (G13047)
- (GlcNAc)2 (Man)23 (Asn)1 (G13048)
- (GlcNAc)2 (Man)24 (P)1 (Asn)1 (G13049)
- (GlcNAc)2 (Man)31 (P)1 (Asn)1 (G13050)
- (Gal)2 (GlcNAc)4 (LFuc)1 (Man)3 (Xyl)1 (Asn)1 (G13055)
- (Gal)1 (GlcA)1 (GlcNAc)1 (Man)1 (Ser/Thr)1 (G13082)
- (Gal)2 (GlcA)1 (GlcNAc)2 (Man)1 (Ser/Thr)1 (G13083)
- O-Mannose core M1 (G13084)
- (Gal)1 (GlcNAc)1 (Man)1 (Neu5Ac)1 (Ser/Thr)1 (G13085)
- O-Mannose core M2 (G13086)
- (Gal)1 (GlcA)1 (GlcNAc)1 (Man)1 (S)1 (Ser/Thr)1 (G13088)
- (Gal)2 (GlcA)1 (GlcNAc)2 (Man)1 (S)1 (Ser/Thr)1 (G13089)
- (Gal)2 (GlcNAc)2 (Man)1 (Neu5Ac)2 (Ser/Thr)1 (G13090)
- (GalNAc)1 (GlcA)2 (GlcNAc)1 (Man)1 (Rib-ol)2 (Xyl)2 (*)1 (P)3 (Ser/Thr)1 (G13099)
- (Gal)1 (GlcNAc)1 (LFuc)1 (Man)1 (Ser/Thr)1 (G13100)
- Lipomannan (G13101)
- Triacylated phosphatidyl-myo-inositol hexamannoside (G13106)
- Lipoarabinomannan (G13114)
- Mannose-capped lipoarabinomannan (G13115)
- Phospho-myo-inositol-capped LAM (G13116)
- (Araf)17 (Man)10 (acyl)2 (Ino-P)1 (G13117)
- C50-P-P-GlcNAc-Rha-linked galactan polymer (G13123)
- (Araf)1 (Galf)12 (GlcNAc)1 (LRha)1 (PP-C50)1 (G13124)
- (GlcN)1 (Ino(acyl)-P)1 (Man)3 (EtN)3 (P)3 (protein)1 (G13150)
- (GlcN)1 (Man)3 (EtN)3 (P)3 (protein)1 (Ino-P)1 (G13151)
- (Gal)1 (GalNAc)1 (GlcN)1 (Man)3 (Neu5Ac)1 (EtN)2 (P)2 (protein)1 (Ino-P)1 (G13352)
- (GlcN)1 (Man)4 (EtN)3 (P)3 (protein)1 (Ino-P)1 (G13353)
- (GlcN)1 (Man)4 (EtN)3 (P)3 (protein)1 (Cer)1 (Ino-P)1 (G13354)
- (GlcN)1 (Man)4 (EtN)2 (P)2 (protein)1 (Cer)1 (Ino-P)1 (G13355)
